Organism: Escherichia coli
Category: Protein Pathway / Gene Regulatory; Cellular Response

Description
The leuLABCD operon in E. coli contains five genes that are involved in the synthesis of L-leucine. The HTH-type transcriptional regulator LeuO can activate transcription of the operon. However, if leucine tRNA is present in high amounts in the cell, indicating that levels of leucine are sufficient, it can promote early termination of the transcription after the leuL gene is transcribed. If this does not occur, transcription of the full operon will take place. The first gene in the operon, leuL, encodes the leu operon leader peptide, which may be involved in the attenuation of the transcript depending on the availability of leucine in the cell. The second gene, leuA, encodes for 2-isopropylmalate synthase, an enzyme that adds the acetyl group from acetyl-CoA to 3-methyl-2-oxobutanoate, forming 2-isopropylmalate in the first step of the biosynthesis pathway of leucine. The third gene, leuB, encodes 3-isopropylmalate dehydrogenase, an enzyme that catalyzes the oxidation of 3-isopropylmalate to 3-carboxyl-4-methyl-2-oxopentanoate in the third step of leucine biosynthesis. The fourth and fifth genes, leuC and leuD, encode for the 3-isopropylmalate dehydratase large and small subunits respectively, which combine to form the 3-isopropylmalte dehydratase protein. This is an enzyme that catalzes isomerization of 2-isopropylmalate into 3-isopropylmalate as the second step of leucine biosynthesis.

Reactions and transport
1. RNA polymerase sigma 70 (rpoC, rpoB, rpoA, rpoD) => RNA polymerase sigma 70 (rpoC, rpoB, rpoA, rpoD) (the change is not specified)
2. RNA polymerase sigma 70 (rpoC, rpoB, rpoA, rpoD) => Promoter + RNA polymerase sigma 70 (rpoC, rpoB, rpoA, rpoD)

Proteins
DNA-directed RNA polymerase subunit beta (rpoB, P0A8V2); DNA-directed RNA polymerase subunit beta' (rpoC, P0A8T7); RNA polymerase, sigma 70 (sigma D) factor (rpoD, P00579); DNA-directed RNA polymerase subunit alpha (rpoA, P0A7Z4)

References
PMID 6171647, PMID 1999384, PMID 1630901, PMID 9278503, PMID 16738553, PMID 9003442, PMID 8875643, PMID 9086278, PMID 2124684, PMID 9422614, PMID 3413113

Pathway: Operon: Leucine Biosynthesis (SMP0001894, PW001880)